# SaeR regulon

Organism: Staphylococcus capitis SK14
Source: RegPrecise 3
Regulator type: Transcription factor
Regulation mode: activator
Size: 6 genes in 3 operons
Method: comparative genomics reconstruction; positions are relative to the first gene's start codon

Regulated operons:
Operon SE2396
  Sites: GTTAATAAAATTTTAA at -87 (score 5.4); GTTAATTGTTACTTAA at -65 (score 5)
  SE2396 (STACA0001_1401): major facilitator family transporter
Operon saeP-saeQ-saeR-saeS
  Sites: TTTAATTCTTTTTTAA at -100 (score 5); GTTAATAAAAAGTTAA at -79 (score 5.9)
  saeP (STACA0001_0321): hypothetical protein SaeP
  saeQ (STACA0001_0322): hypothetical protein SaeQ
  saeR (STACA0001_0323): response regulator SaeR
  saeS (STACA0001_0324): histidine protein kinase SaeS
Operon SA0213
  Site: ATTAATAAATAGTTAA at -99 (score 5.8)
  SA0213 (STACA0001_0021): putative membrane protein

Biological process: Virulence
Effector: SaeS, sensor histidine kinase
Regulator family: OmpR
Regulator locus tag: STACA0001_0323
Regulog: SaeR - Staphylococcaceae
